Klf7 (Kruppel-like transcription factor 7 (ubiquitous))
Mus musculus, PhosphoSitePlus regulatory sites

Protein type: C2H2-type zinc finger protein; DNA-binding
UniProt: Q99JB0

Modified sites with a known effect (2):
- K227 acetylation: CQFNGCRkVYTKSSH | domain zf-C2H2 | process: cell cycle regulation; cell growth, inhibited; transcription, induced | PMID 26930448
- K231 acetylation: GCRKVYTkSSHLKAH | domain zf-C2H2 | process: cell cycle regulation; cell growth, inhibited; transcription, induced | PMID 26930448
